EC 1.2.7.B2: formaldehyde ferredoxin oxidoreductase (BRENDA)
Reaction: formaldehyde + H2O + 2 oxidized ferredoxin = formate + 2 H+ + 2 reduced ferredoxin
Class: Oxidoreductases > Acting on the aldehyde or oxo group of donors > With an iron-sulfur protein as acceptor
Synonyms: FOR, formaldehyde ferredoxin oxidoreductase, formaldehyde:Fd oxidoreductase, formaldehyde:ferredoxin oxidoreductase, PF1203

Protein:
- Pyrococcus furiosus, Methyloversatilis discipulorum, Methyloversatilis discipulorum FAM1, Methyloversatilis discipulorum RZ18-153, Methyloversatilis discipulorum RZ94 [Bevers 2005, Mukund 1996, Liao 2013, Liao 2011, Smalley 2015]
- for (O93738); Pyrococcus furiosus [Roy 1999, Roy 2001]
- for (Q56303); Thermococcus litoralis, Thermococcus litoralis DSM 5473 [Mukund 1993, Kletzin 1995, Dhawan 2000]
- PF1203 (Q8U1K3); Pyrococcus furiosus [Hu 1999, Bol 2006, Sevcenco 2009, Adams 2001, Sevcenco 2010, Hagedoorn 2019]

Reaction and mechanism:
- formaldehyde + H2O + 2 oxidized ferredoxin = formate + 2 H+ + 2 reduced ferredoxin (a mechanism is proposed in which the formaldehyde substrate binds directly to the tungsten ion. W(VI)=O then performs a nucleophilic attack on the formaldehyde carbon to form a tetrahedral intermediate. In the second step, which is calculated to be rate limiting, a proton is transferred to the second-shell Glu308 residue, coupled with a two-electron reduction of the tungsten ion); Pyrococcus furiosus [Liao 2011]

Natural substrates and products:
- formaldehyde + H2O + oxidized ferredoxin -> formate + H+ + reduced ferredoxin; Methyloversatilis discipulorum, Methyloversatilis discipulorum RZ18-153, Methyloversatilis discipulorum FAM1, Methyloversatilis discipulorum RZ94 [Smalley 2015]

Substrates and products:
- activity with crotonaldehyde is less than 10% compared to activity with acetaldehyde: crotonaldehyde, benzaldehyde, phenylacetaldehyde; Thermococcus litoralis, Thermococcus litoralis DSM 5473 [Mukund 1993]
- low activity with butyraldehyde, crotonaldehyde, no activity with: isovaleraldehyde, benzaldehyde, salicaldehyde, 2-furfuraldehyde. It does not oxidize lactate, 2-hydroxybutyrate, 2-hydroxyvalerate, 2-hydroxycaproate, or 1-ethyl-2-hydroxycaproate and it does not reduce pyruvate, 2-oxobutyrate, 2-oxovalerate, 1-ethyl-3-oxovalerate, 1-ethyl-4-oxovalerate, or 2-oxocaproate; Pyrococcus furiosus [Roy 1999]
- no activity with crotonaldehyde, benzaldehyde, isovalerylaldehyde or phenylacetaldehyde; Pyrococcus furiosus [Roy 2001]
- acetaldehyde + H2O + oxidized benzyl viologen -> acetate + H+ + reduced benzyl viologen; Pyrococcus furiosus [Roy 2001]
- acetaldehyde + H2O + oxidized benzyl viologen -> acetate + reduced benzyl viologen + H+; Pyrococcus furiosus [Roy 1999]
- acetaldehyde + H2O + oxidized methyl viologen -> acetate + H+ + reduced methyl viologen; Thermococcus litoralis, Thermococcus litoralis DSM 5473 [Mukund 1993]
- butyraldehyde + H2O + oxidized methyl viologen -> butyrate + H+ + reduced methyl viologen (10% compared to the activity with acetyladehyde); Thermococcus litoralis, Thermococcus litoralis DSM 5473 [Mukund 1993]
- crotonaldehyde + H2O + oxidized methyl viologen -> crotonate + reduced methyl viologen + H+ (specific activity is 2.5% compared to the activity with formaldehyde); Pyrococcus furiosus [Bevers 2005]
- formaldehyde + H2O + 2 oxidized ferredoxin -> formate + 2 H+ + 2 reduced ferredoxin; Thermococcus litoralis, Thermococcus litoralis DSM 5473, Pyrococcus furiosus [Mukund 1993, Roy 2001, Bol 2006]
- formaldehyde + H2O + 2 oxidized ferredoxin -> formate + 2 reduced ferredoxin + 2 H+ (formaldehyde is unlikely to be the physiologiocal substrate (Km-value: 25 mM)); Pyrococcus furiosus [Roy 1999]
- formaldehyde + H2O + 2 oxidized methyl viologen -> formate + 2 reduced methyl viologen + 2 H+; Pyrococcus furiosus [Hagedoorn 2019]
- formaldehyde + H2O + oxidized benzyl viologen -> formate + 2 H+ + reduced benzyl viologen (no activity with methanol or formic acid as substrate); Pyrococcus furiosus [Bol 2006]
- formaldehyde + H2O + oxidized benzyl viologen -> formate + H+ + reduced benzyl viologen; Pyrococcus furiosus [Roy 2001, Bol 2006, Mukund 1996]
- formaldehyde + H2O + oxidized benzyl viologen -> formate + reduced benzyl viologen + H+; Pyrococcus furiosus [Roy 1999, Adams 2001]
- formaldehyde + H2O + oxidized methyl viologen -> formate + H+ + reduced methyl viologen (63% compared to the activity with acetyladehyde); Thermococcus litoralis, Thermococcus litoralis DSM 5473 [Mukund 1993]
- formaldehyde + H2O + oxidized methyl viologen -> formate + reduced methyl viologen + H+; Pyrococcus furiosus [Bevers 2005, Sevcenco 2010]
- glutaric dialdehyde + H2O + oxidized benzyl viologen -> ? + reduced benzyl viologen + H+; Pyrococcus furiosus [Roy 2001]
- glutaric dialdehyde + H2O + oxidized benzyl viologen -> ? + reduced benzyl viologen + H+ (best substrate, C5- or C6-type aldehydes might be physiologically relevant substrates); Pyrococcus furiosus [Roy 1999]
- hexanal + H2O + oxidized methyl viologen -> hexanoate + reduced methyl viologen + H+ (specific activity is 2% compared to the activity with formaldehyde); Pyrococcus furiosus [Bevers 2005]
- indole-3-acetaldehyde + H2O + oxidized benzyl viologen -> indole-3-acetate + H+ + reduced benzyl viologen; Pyrococcus furiosus [Roy 2001]
- indole-3-acetaldehyde + H2O + oxidized benzyl viologen -> indole-3-acetate + reduced benzyl viologen + H+; Pyrococcus furiosus [Roy 1999]
- phenylpropionaldehyde + H2O + oxidized benzyl viologen -> phenylpropionate + H+ + reduced benzyl viologen; Pyrococcus furiosus [Roy 2001]
- phenylpropionaldehyde + H2O + oxidized benzyl viologen -> phenylpropionate + reduced benzyl viologen + H+; Pyrococcus furiosus [Roy 1999]
- propionaldehyde + H2O + oxidized benzyl viologen -> propionate + H+ + reduced benzyl viologen; Pyrococcus furiosus [Roy 2001]
- propionaldehyde + H2O + oxidized benzyl viologen -> propionate + reduced benzyl viologen + H+; Pyrococcus furiosus [Roy 1999]
- propionaldehyde + H2O + oxidized methyl viologen -> propionate + H+ + reduced methyl viologen (77% compared to the activity with acetyladehyde); Thermococcus litoralis [Mukund 1993]
- succinic semialdehyde + H2O + oxidized benzyl viologen -> succinate + H+ + reduced benzyl viologen; Pyrococcus furiosus [Roy 2001]
- succinic semialdehyde + H2O + oxidized benzyl viologen -> succinate + reduced benzyl viologen + H+; Pyrococcus furiosus [Roy 1999]

Cofactors:
- the enzyme contains a pterin cofactor; Pyrococcus furiosus [Roy 1999]
- pterin (an electron transfer pathway is proposed that begins at the tungsten center, leads to the (4Fe-4S) cluster of formaldehyde ferredoxin oxidoreductase via one of the two pterins that coordinate the tungsten, and ends at the (4Fe-4S) cluster of ferredoxin. This pathway includes two residues that coordinate the (4Fe4S) clusters, Cys287 of FOR and Asp14 of ferredoxin); Pyrococcus furiosus [Hu 1999]
- tungsto-bispterin cofactor; Pyrococcus furiosus [Sevcenco 2010]

Metals and ions:
- Calcium (contains approximately 1 W atom, 4 Fe atoms, and 1 Ca atom per subunit); Pyrococcus furiosus [Roy 1999]
- Iron (an electron transfer pathway is proposed that begins at the tungsten center, leads to the (4Fe-4S) cluster of formaldehyde ferredoxin oxidoreductase via one of the two pterins that coordinate the tungsten, and ends at the (4Fe-4S) cluster of ferredoxin. This pathway includes two residues that coordinate the (4Fe-4S) clusters, Cys287 of FOR and Asp14 of ferredoxin); Pyrococcus furiosus [Hu 1999]
- Iron (contains approximately 1 W atom, 4 Fe atoms, and 1 Ca atom per subunit); Pyrococcus furiosus [Roy 1999]
- Iron (contains one [4Fe-4S] cubane per 69000 Da subunit); Pyrococcus furiosus [Bol 2006]
- Iron (enzyme contains an [Fe4S4]+ cluster); Thermococcus litoralis [Dhawan 2000]
- Iron (the enzyme contains 16.0 gatom of iron per 280000 Da g of enzyme. Each subunit of dithionite reduced enzyme contains a magnetically isolated [4Fe-4S]1+ cluster that exists in both the S = 3/2 and S = 1/2 states); Thermococcus litoralis [Mukund 1993]
- Mo5+ (molybdenum can be incorporated, Mo(V) signal is observed in electron paramagnetic resonance. Aldehyde oxidation activity correlates only with the residual tungsten content. This suggests that the Mo-containing enzymes are most likely inactive. An intracellular selection mechanism for tungstate and molybdate processing has to be present, since tungsten is found to be preferentially incorporated even under conditions with comparable intracellular concentrations of tungstate and molybdate); Pyrococcus furiosus [Sevcenco 2010]
- Tungsten (a W(VI) species with terminal sulfido or thiol ligands is proposed to be responsible for the catalytic activity in sulfide-activated samples of formaldehyde ferredoxin oxidoreductase); Thermococcus litoralis [Dhawan 2000]
- Tungsten (an electron transfer pathway is proposed that begins at the tungsten center, leads to the (4Fe-4S) cluster of formaldehyde ferredoxin oxidoreductase via one of the two pterins that coordinate the tungsten, and ends at the (4Fe-4S) cluster of ferredoxin. This pathway includes two residues that coordinate the (4Fe-4S) clusters, Cys287 of FOR and Asp14 of ferredoxin); Pyrococcus furiosus [Hu 1999]
- Tungsten (contains one tungstodipterin per 69000 Da subunit); Pyrococcus furiosus [Bol 2006]
- Tungsten (the enzyme from Pyrococcus furiosus uses exclusively tungsten to synthesize the catalytically active forms of formaldehyde ferredoxin oxidoreductase and active molybdenum- or vanadium-containing isoenzymes are not expressed when the cells are grown in the presence of these other metals); Pyrococcus furiosus [Mukund 1996]
- Tungsten (the tungsten in the active enzyme is a two-electron acceptor, W(VI/IV)); Pyrococcus furiosus [Bol 2006]
- Tungsten (tungsten-containing enzyme. The enzyme contains 3.3 gatom of tungsten per 280000 Da g of enzyme); Thermococcus litoralis [Mukund 1993]
- Tungsten (tungsten-containing enzyme. The enzyme contains approximately 1 W atom, 4 Fe atoms, and 1 Ca atom per subunit); Pyrococcus furiosus [Roy 1999]
- Tungsten (tungsten-containing protein); Pyrococcus furiosus [Sevcenco 2009]
- Tungsten (tungsten-dependent enzyme, no activity when tungsten is replaced by molybdenum); Pyrococcus furiosus [Liao 2013]
- Tungsten (tungsten-dependent enzyme. A mechanism is proposed in which the formaldehyde substrate binds directly to the tungsten ion. W(VI)=O then performs a nucleophilic attack on the formaldehyde carbon to form a tetrahedral intermediate. In the second step, which is calculated to be rate limiting, a proton is transferred to the second-shell Glu308 residue, coupled with a two-electron reduction of the tungsten ion); Pyrococcus furiosus [Liao 2011]
- Tungsten (tungstoenzyme); Thermococcus litoralis [Kletzin 1995]

Activators (+):
- Sulfide (activated up to fivefold by treatment with sulfide under reducing conditions); Pyrococcus furiosus [Roy 1999]
- Sulfide (incubation of the enzyme (14 mg/ml) in 100 mM Tris/HCl (pH 8.0) buffer with excess sodium sulfide (20 mM) under anaerobic conditions leads to an enhancement of the specific activity by 40%); Pyrococcus furiosus [Bol 2006]

Inhibitors (-):
- the enzyme is not inhibited when it is incubated for up to 24 h with iodoacetate, arsenite, or cyanide (each at a concentration of 5 mM) prior to being assayed under standard conditions in the absence of these reagents; Pyrococcus furiosus [Roy 1999]
- arsenite (5 mM, 50% inhibition after min); Thermococcus litoralis [Mukund 1993]
- cyanide (5 mM, 50% inhibition after min); Thermococcus litoralis [Mukund 1993]
- glycerol (60% v/v, 6 h, 60% loss of activity); Pyrococcus furiosus [Roy 1999]
- Glyoxal (above 1 mM); Pyrococcus furiosus [Roy 1999]
- iodoacetate (5 mM, 50% inhibition after min); Thermococcus litoralis [Mukund 1993]

KM:
- 0.014 mM for oxidized ferredoxin (pH 8.4, 80°C); Pyrococcus furiosus [Bol 2006]
- 0.021 mM for formaldehyde (pH 8.4, 80°C, with ferredoxin as electron acceptor); Pyrococcus furiosus [Bol 2006]
- 0.025 mM for formaldehyde (pH 8.4, 20°C); Pyrococcus furiosus [Bol 2006]
- 0.033 mM for formaldehyde (pH 8.4, 80°C); Pyrococcus furiosus [Bol 2006]
- 0.071 mM for formaldehyde (pH 8.4, 80°C, with benzyl viologen as electron acceptor); Pyrococcus furiosus [Bol 2006]
- 0.073 mM for Oxidized benzyl viologen (pH 8.4, 80°C); Pyrococcus furiosus [Bol 2006]
- 0.1 mM for oxidized ferredoxin (80°C, pH 8.4); Pyrococcus furiosus [Roy 1999]
- 0.22 mM for formaldehyde (pH 8.4, 25°C); Pyrococcus furiosus [Hagedoorn 2019]
- 0.8 mM for glutaric dialdehyde (80°C, pH 8.4); Pyrococcus furiosus [Roy 1999, Roy 2001]
- 15 mM for phenylpropionaldehyde (80°C, pH 8.4); Pyrococcus furiosus [Roy 1999, Roy 2001]
- 25 mM for formaldehyde (80°C, pH 8.4); Pyrococcus furiosus [Roy 1999, Roy 2001]
- 25 mM for Indole-3-acetaldehyde (80°C, pH 8.4); Pyrococcus furiosus [Roy 1999, Roy 2001]
- 60 mM for acetaldehyde (80°C, pH 8.4); Pyrococcus furiosus [Roy 1999, Roy 2001]
- 62 mM for propionaldehyde (80°C, pH 8.4); Pyrococcus furiosus [Roy 1999, Roy 2001]
- 8 mM for Succinic semialdehyde (80°C, pH 8.4); Pyrococcus furiosus [Roy 1999, Roy 2001]

kcat:
- 11000 s-1 for propionaldehyde (80°C, pH 8.4); Pyrococcus furiosus [Roy 1999]
- 14 s-1 for formaldehyde (pH 8.4, 20°C); Pyrococcus furiosus [Bol 2006]
- 2300 s-1 for Indole-3-acetaldehyde (80°C, pH 8.4); Pyrococcus furiosus [Roy 1999]
- 25000 s-1 for phenylpropionaldehyde (80°C, pH 8.4); Pyrococcus furiosus [Roy 1999]
- 42000 s-1 for glutaric dialdehyde (80°C, pH 8.4); Pyrococcus furiosus [Roy 1999]
- 44000 s-1 for acetaldehyde (80°C, pH 8.4); Pyrococcus furiosus [Roy 1999]
- 54 s-1 for formaldehyde (pH 8.4, 80°C); Pyrococcus furiosus [Bol 2006]
- 5700 s-1 for Succinic semialdehyde (80°C, pH 8.4); Pyrococcus furiosus [Roy 1999]
- 71000 s-1 for formaldehyde (80°C, pH 8.4); Pyrococcus furiosus [Roy 1999]

kcat/KM:
- 1636 mM-1 s-1 for formaldehyde (pH 8.4, 80°C); Pyrococcus furiosus [Bol 2006]
- 170 mM-1 s-1 for propionaldehyde (80°C, pH 8.4); Pyrococcus furiosus [Roy 1999]
- 1700 mM-1 s-1 for phenylpropionaldehyde (80°C, pH 8.4); Pyrococcus furiosus [Roy 1999]
- 3000 mM-1 s-1 for formaldehyde (80°C, pH 8.4); Pyrococcus furiosus [Roy 1999]
- 560 mM-1 s-1 for formaldehyde (pH 8.4, 20°C); Pyrococcus furiosus [Bol 2006]
- 60000 mM-1 s-1 for glutaric dialdehyde (80°C, pH 8.4); Pyrococcus furiosus [Roy 1999]
- 710 mM-1 s-1 for Succinic semialdehyde (80°C, pH 8.4); Pyrococcus furiosus [Roy 1999]
- 730 mM-1 s-1 for acetaldehyde (80°C, pH 8.4); Pyrococcus furiosus [Roy 1999]
- 90 mM-1 s-1 for Indole-3-acetaldehyde (80°C, pH 8.4); Pyrococcus furiosus [Roy 1999]

Specific activity:
- 58 µmol/min/mg (pH 8.4, 90°C); Pyrococcus furiosus [Roy 1999]
- 6.8 µmol/min/mg (pH 8.4, 80°C); Thermococcus litoralis [Mukund 1993]

Function:
- physiological function (enzyme exhibits a significant primary kinetic isotope effect of the apparent Vmax for the deuterated substrate, formaldehyde-d2, which shows that the rate-determining step involves a C-H bond break from the aldehyde); Pyrococcus furiosus [Hagedoorn 2019]
- physiological function (the enzyme plays a role in peptide fermentation); Pyrococcus furiosus [Bevers 2005]

Expression:
- approximately invariant expression levels in normal growth versus cold-shock conditions; Pyrococcus furiosus [Sevcenco 2009]
- down-regulated (activity decreases significantly when the organism is grown on maltose plus S(0)); Pyrococcus furiosus [Adams 2001]

Subunits:
- x * 69072, tandem mass spectrometry; Pyrococcus furiosus [Sevcenco 2010]
- homotetramer (4 * 68700, calculated from sequence); Pyrococcus furiosus [Roy 1999]
- homotetramer (4 * 68941, calculated from sequence); Thermococcus litoralis [Kletzin 1995]
- tetramer (4 * 70000, SDS-PAGE); Thermococcus litoralis [Mukund 1993]

Molecular weight:
- 275000 Da (gel filtration); Pyrococcus furiosus [Roy 1999]
- 30000 Da (gel filtration); Thermococcus litoralis [Mukund 1993]
- 68700 Da (4 * 68700, calculated from sequence); Pyrococcus furiosus [Roy 1999]
- 68941 Da (4 * 68941, calculated from sequence); Thermococcus litoralis [Kletzin 1995]
- 69072 Da (tandem mass spectrometry); Pyrococcus furiosus [Sevcenco 2010]
- 70000 Da (4 * 70000, SDS-PAGE); Thermococcus litoralis [Mukund 1993]

pH optimum:
- 10 (the activity of the pure enzyme with benzyl viologen as the electron acceptor increases linearly with pH over the pH range 5.5 (1.5 U/mg) to 10.0 (55 U/mg) at 80°C); Pyrococcus furiosus [Roy 1999]
- 8.4 (assay at); Thermococcus litoralis, Pyrococcus furiosus [Mukund 1993, Bol 2006, Mukund 1996]

pH range:
- 5.5-10 (the activity of the pure enzyme with benzyl viologen as the electron acceptor increases linearly with pH over the pH range 5.5 (1.5 U/mg) to 10.0 (55 U/mg) at 80°C); Pyrococcus furiosus [Roy 1999]

Temperature optimum:
- 60 °C (assay at); Pyrococcus furiosus [Sevcenco 2010]
- 80 °C (assay at); Thermococcus litoralis, Pyrococcus furiosus [Mukund 1993, Bol 2006, Mukund 1996]

Thermal stability:
- 80 °C (2 h, 50% loss of activity); Thermococcus litoralis [Mukund 1993]
- 80 °C (8 h, 50% loss of activity); Pyrococcus furiosus [Roy 1999]

Oxidation stability:
- enzyme as purified under standard conditions is oxygen sensitive, with the t50% being about 12 h when the enzyme is exposed to air. No activity is lost under anaerobic conditions; Pyrococcus furiosus [Roy 1999]
- the sensitivity to inactivation by O2, of formaldehyde ferredoxin oxidoreductase in the purified state is similar to that of the cell-free extract. That is, when the enzyme (5.0 mg/ml) as isolated under reducing conditions is briefly shaken in air to oxidize the sodium dithionite and then left exposed at 23°C, 50% of the original activity is lost after 5 h; Thermococcus litoralis [Mukund 1993]

Crystal structure:
- the enzyme is crystallized at room temperature under an argon atmosphere using a modification of the melting-point capillary method in the native state and as a complex with the inhibitor glutarate at 1.85 A and 2.4 A resolution. The binding site on formaldehyde ferredoxin oxidoreductase for the physiological electron acceptor, Pyrococcus furiosus ferredoxin is established from an formaldehyde ferredoxin oxidoreductase/ferredoxin cocrystal structure; Pyrococcus furiosus [Hu 1999]

Purification:
- enzyme from vanadium- and molybdenum-grown cells; Pyrococcus furiosus [Mukund 1996]

Names used:
- FOR; Thermococcus litoralis, Pyrococcus furiosus, Methyloversatilis discipulorum [Mukund 1993, Kletzin 1995, Roy 1999, Bevers 2005, Mukund 1996, Smalley 2015, Adams 2001, Sevcenco 2010, Hagedoorn 2019]
- formaldehyde ferredoxin oxidoreductase; Pyrococcus furiosus [Roy 1999, Bol 2006]
- formaldehyde:Fd oxidoreductase; Pyrococcus furiosus [Adams 2001]
- formaldehyde:ferredoxin oxidoreductase; Pyrococcus furiosus [Sevcenco 2010]
- PF1203; Pyrococcus furiosus [Sevcenco 2010]

References:
[Mukund 1993] Mukund, S.; Adams, M.W. Characterization of a novel tungsten-containing formaldehyde ferredoxin oxidoreductase from the hyperthermophilic archaeon, Thermococcus litoralis. A role for tungsten in peptide catabolism (1993), J. Biol. Chem., 268, 13592-13600.
[Kletzin 1995] Kletzin, A.; Mukund, S.; Kelley-Crouse, T.L.; Chan, M.K.; Rees, D.C.; Adams, M.W. Molecular characterization of the genes encoding the tungsten-containing aldehyde ferredoxin oxidoreductase from Pyrococcus furiosus and formaldehyde ferredoxin oxidoreductase from Thermococcus litoralis (1995), J. Bacteriol., 177, 4817-4819.
[Roy 1999] Roy, R.; Mukund, S.; Schut, G.J.; Dunn, D.M.; Weiss, R.; Adams, M.W. Purification and molecular characterization of the tungsten-containing formaldehyde ferredoxin oxidoreductase from the hyperthermophilic archaeon Pyrococcus furiosus: the third of a putative five-member tungstoenzyme family (1999), J. Bacteriol., 181, 1171-1180.
[Hu 1999] Hu, Y.; Faham, S.; Roy, R.; Adams, M.W.; Rees, D.C. Formaldehyde ferredoxin oxidoreductase from Pyrococcus furiosus: the 1.85 A resolution crystal structure and its mechanistic implications (1999), J. Mol. Biol., 286, 899-914.
[Roy 2001] Roy, R.; Menon, A.L.; Adams, M.W.W. Aldehyde oxidoreductases from Pyrococcus furiosus (2001), Methods Enzymol., 331, 132-144.
[Bevers 2005] Bevers, L.E.; Bol, E.; Hagedoorn, P.L.; Hagen, W.R. WOR5, a novel tungsten-containing aldehyde oxidoreductase from Pyrococcus furiosus with a broad substrate specificity (2005), J. Bacteriol., 187, 7056-7061.
[Bol 2006] Bol, E.; Bevers, L.E.; Hagedoorn, P.L.; Hagen, W.R. Redox chemistry of tungsten and iron-sulfur prosthetic groups in Pyrococcus furiosus formaldehyde ferredoxin oxidoreductase (2006), J. Biol. Inorg. Chem., 11, 999-1006.
[Mukund 1996] Mukund, S.; Adams, M.W. Molybdenum and vanadium do not replace tungsten in the catalytically active forms of the three tungstoenzymes in the hyperthermophilic archaeon Pyrococcus furiosus (1996), J. Bacteriol., 178, 163-167.
[Liao 2013] Liao, R.Z. Why is the molybdenum-substituted tungsten-dependent formaldehyde ferredoxin oxidoreductase not active? A quantum chemical study (2013), J. Biol. Inorg. Chem., 18, 175-181.
[Dhawan 2000] Dhawan, I.K.; Roy, R.; Koehler, B.P.; Mukund, S.; Adams, M.W.; Johnson, M.K. Spectroscopic studies of the tungsten-containing formaldehyde ferredoxin oxidoreductase from the hyperthermophilic archaeon Thermococcus litoralis (2000), J. Biol. Inorg. Chem., 5, 313-327.
[Liao 2011] Liao, R.Z.; Yu, J.G.; Himo, F. Tungsten-dependent formaldehyde ferredoxin oxidoreductase: reaction mechanism from quantum chemical calculations (2011), J. Inorg. Biochem., 105, 927-936.
[Sevcenco 2009] Sevcenco, A.M.; Pinkse, M.W.; Bol, E.; Krijger, G.C.; Wolterbeek, H.T.; Verhaert, P.D.; Hagedoorn, P.L.; Hagen, W.R. The tungsten metallome of Pyrococcus furiosus (2009), Metallomics, 1, 395-402.
[Smalley 2015] Smalley, N.E.; Taipale, S.; De Marco, P.; Doronina, N.V.; Kyrpides, N.; Shapiro, N.; Woyke, T.; Kalyuzhnaya, M.G. Functional and genomic diversity of methylotrophic Rhodocyclaceae: description of Methyloversatilis discipulorum sp. nov (2015), Int. J. Syst. Evol. Microbiol., 65, 2227-2233.
[Adams 2001] Adams, M.; Holden, J.; Menon, A.; Schut, G.; Grunden, A.; Hou, C.; Hutchins, A.; Jenney F.E., J.; Kim, C.; Ma, K.; Pan, G.; Roy, R.; Sapra, R.; Story, S.; Verhagen, M. Key role for sulfur in peptide metabolism and in regulation of three hydrogenases in the hyperthermophilic archaeon Pyrococcus furiosus (2001), J. Bacteriol., 183, 716-724 .
[Sevcenco 2010] Sevcenco, A.; Bevers, L.; Pinkse, M.; Krijger, G.; Wolterbeek, H.; Verhaert, P.; Hagen, W.; Hagedoorn, P. Molybdenum incorporation in tungsten aldehyde oxidoreductase enzymes from Pyrococcus furiosus (2010), J. Bacteriol., 192, 4143-4152 .
[Hagedoorn 2019] Hagedoorn, P.L. Steady-state kinetics of the tungsten containing aldehyde ferredoxin oxidoreductases from the hyperthermophilic archaeon Pyrococcus furiosus (2019), J. Biotechnol., 306, 142-148 .